Curated chemical-gene interactions, Comparative Toxicogenomics Database
Organism: Cricetulus griseus

Interactions in context:
- AKR1B8 protein results in increased reduction of the compound (PMID 19014918)

Compound: 4-oxoretinaldehyde (MeSH C099660)
